Causal activity model. Organism: Homo sapiens.

1. trace-amine receptor activity, enabled by TAAR1 [direct assay: PMID 37935376, PMID 37963465]
   input: GNAI1 [PMID 37935376, PMID 37963465]
   occurs in: endomembrane system [PMID 11723224]
   part of: adenylate cyclase-inhibiting G protein-coupled receptor signaling pathway [PMID 37935376, PMID 37963465]
   small-molecule activator (+): cadaverine(2+)
   directly positively regulates (+) step 2 (GNAI1 G protein activity) [direct assay: PMID 37963465]
2. G protein activity, enabled by GNAI1 [direct assay: PMID 33762731]
   occurs in: cytoplasmic side of plasma membrane [PMID 17635935]
   part of: adenylate cyclase-inhibiting G protein-coupled receptor signaling pathway [PMID 34239069]
   directly negatively regulates (-) step 3 (ADCY6 adenylate cyclase activity) [sequence similarity: GO_REF:0000024]
3. adenylate cyclase activity, enabled by ADCY6 [direct assay: PMID 17916776, PMID 23842570]
   output: 3',5'-cyclic AMP [PMID 17916776, PMID 23842570]
   part of: adenylate cyclase-inhibiting G protein-coupled receptor signaling pathway [GO_REF:0000024]

Gene products: ADCY6, GNAI1, TAAR1

Model: TAAR1-mediated signaling via G-alpha-i (inhibitory), inhibiting adenylate cyclase) following activation by cadaverine (Human).